Xrcc6: innate immunity interactions
Curated in InnateDB. Organism: Mus musculus.

Il2 interacts with Xrcc6 (physical association; Il2 dna). chromatin immunoprecipitation assays, spleen, PMID 17389650